Possible Homo sapiens genes, matched automatically to the figure's text: CD44, CD4, CD19, CD24, PREB

Caption: (A) T cell development. (B) B cell development. Each lineage is represented with distinguishing markers for corresponding stages, and where cell commitment occurs. Arrows indicate potential points along the development pathway where immune tolerizing interventions might be targeted in neuromyelitis optica/spectrum disorder. CAR = chimeric antigen receptor; CD = class designation marker; CLP = common lymphoid precursor; DN = double-negative thymocyte; DP = double-positive CD4+/CD8+ thymocyte; Ig = immunoglobulin; ImmB = immature B cell; ISP = immature single-positive CD8+ thymocyte; LPreB = large PreB; MatB = mature B cell; PreB = pre-B cell receptor B cell; ProB = progenitor B cell; SP = single positive CD4+ or CD8+ thymocyte; SPreB = small PreB; TcR = T cell receptor; Treg = regulatory T cell.
Paper: Restoring immune tolerance in neuromyelitis optica. Larry Steinman, et al. Neurol Neuroimmunol Neuroinflamm. 2016 Oct;3(5):e276. PMC5015539, F2
Pathway figure: Restoring immune tolerance in neuromyelitis optica
